A KEGG ortholog group

## Pathways
- MAPK signaling pathway (map04010)
- Protein processing in endoplasmic reticulum (map04141)
- Integrated stress response (ISR) signaling pathway (map04156)
- Apoptosis (map04210)
- Non-alcoholic fatty liver disease (map04932)
- Alzheimer disease (map05010)
- Parkinson disease (map05012)
- Amyotrophic lateral sclerosis (map05014)
- Prion disease (map05020)
- Pathways of neurodegeneration - multiple diseases (map05022)
- Transcriptional misregulation in cancer (map05202)
- Lipid and atherosclerosis (map05417)

## Diseases
- Myxoid liposarcoma (H00049)

## Functional classification
- KEGG Orthology (KO) > Brite Hierarchies > Protein families: genetic information processing > Transcription factors
- Transcription factors > Eukaryotic type > Basic leucine zipper (bZIP) > C/EBP-like factors

Name of this ortholog: DNA damage-inducible transcript 3
KEGG ortholog K04452
Symbol: DDIT3, CHOP, GADD153

## Genes in model organisms
- Homo sapiens (human): DDIT3
- Mus musculus (house mouse): Ddit3
- Rattus norvegicus (rat): Ddit3
- Danio rerio (zebrafish): ddit3

## References
- Oyadomari S and Mori M. Roles of CHOP/GADD153 in endoplasmic reticulum stress. Cell Death Differ 11:381-9 (2004) doi:10.1038/sj.cdd.4401373
- Yamaguchi H and Wang HG. CHOP is involved in endoplasmic reticulum stress-induced apoptosis by enhancing DR5 expression in human carcinoma cells. J Biol Chem 279:45495-502 (2004) doi:10.1074/jbc.M406933200
- Park JS et al. Isolation, characterization and chromosomal localization of the human GADD153 gene. Gene 116:259-67 (1992) PMID:1339368
